Organism: Homo sapiens

Regulation collected from pathway and interaction resources:
MYC (Myc proto-oncogene protein) activates [this gene product] [SPIKE; PMID 17093053]
NR1I2 (Nuclear receptor subfamily 1 group I member 2) induces transcription of [this gene product] [HTRI, HTRIdb, DoRothEA confidence D; PMID 19129222]

Intercellular roles and location: ecm, extracellular, intracellular

Target: DNAAF2
Identifier: Q9NVR5
Protein name: Protein kintoun